OptFlux repository model iCyc792: Pyruvate metabolism
Organism: an organism that the file does not name
11 reactions and 12 genes.
The model file names no subsystems; reactions are grouped by the subsystem or pathway that their identifiers have in BiGG, VMH, KEGG or MetaCyc, so a group may be only a fragment of its pathway.

reaction | equation | compartment | EC | gene rule | PMID
Acetyl phosphate phosphohydrolase | H2O + Acetylphosphate → 2 H+ + Phosphate + Acetate | cytosol | 3.6.1.7 | PCC7424_4069 | -
(S)-lactaldehyde:NAD+ oxidoreductase | H2O + NAD + L-Lactaldehyde → NADH + 2 H+ + L-Lactate | cytosol | 1.2.1.22 | PCC7424_2213 | -
Pyruvaldehyde:NAD+ oxidoreductase | H2O + NAD + 2-Oxopropanal → NADH + Pyruvate + 2 H+ | cytosol | 1.2.1.22 | PCC7424_2213 | -
ATP:pyruvate,water phosphotransferase | H2O + Pyruvate + ATP → H+ + AMP + Phosphate + Phosphoenolpyruvate | cytosol | 2.7.9.2 | PCC7424_1835 or PCC7424_1972 or PCC7424_2777 | -
Orthophosphate:oxaloacetate carboxyl-lyase (phosphorylating) | H2O + CO2 + Phosphoenolpyruvate → Oxaloacetate + 2 H+ + Phosphate | cytosol | 4.1.1.31 | PCC7424_4238 | -
Acetyl-CoA:formate C-acetyltransferase | Pyruvate + CoA → Acetyl-CoA + Formate | cytosol | 2.3.1.54 | PCC7424_2838 | -
(R)-2-Ethylmalate 2-oxobutanoyl-lyase (CoA-acylating) | H2O + Acetyl-CoA + 2-Oxobutyrate → H+ + CoA + (R)-2-Ethylmalate | cytosol | 2.3.3.6 | PCC7424_1126 | -
L-Malate glyoxylate-lyase (CoA-acetylating) | H2O + Acetyl-CoA + Glyoxalate → H+ + CoA + L-Malate | cytosol | 2.3.3.9 | PCC7424_4055 | -
(S)-Malate:NAD+ oxidoreductase(oxaloacetate-decarboxylating) | NAD + L-Malate → NADH + Pyruvate + CO2 | cytosol | 1.1.1.38 | PCC7424_1195 | -
S-(2-Hydroxyacyl)glutathione hydrolase | H2O + (R)-S-Lactoylglutathione → H+ + GSH + D-Lactate | cytosol | 3.1.2.6 | PCC7424_4875 | -
(R)-S-Lactoylglutathione methylglyoxal-lyase (isomerizing) | GSH + 2-Oxopropanal → (R)-S-Lactoylglutathione | cytosol | 4.4.1.5 | PCC7424_4951 | -